Type IIIH glycolipid (cpd21546) in ModelSEED biochemistry

KEGG G00058

Formed in:
- GDP-L-fucose + G00057 <=> GDP + Type IIIH glycolipid (rxn31295, EC 2.4.1.69)
- GDP-L-fucose + (Gal)3(GalNAc)1(Glc)1(GlcNAc)1(LFuc)1(Cer)1 <=> GDP + Type IIIH glycolipid (rxn31494)
Consumed in:
- UDP-N-acetyl-D-galactosamine + Type IIIH glycolipid <=> UDP + Type IIIA glycolipid (rxn39647)